UDP-N-acetyl-alpha-D-glucosamine(in) + UDP-alpha-D-glucuronate(out) = UDP-N-acetyl-alpha-D-glucosamine(out) + UDP-alpha-D-glucuronate(in)
Rhea reaction RHEA:73703

Left side:
- UDP-N-acetyl-alpha-D-glucosamine [UDP-N-acetyl-α-D-glucosamine(2−)] (inside): CHEBI:57705; formula C17H25N3O17P2, charge -2; SMILES CC(=O)N[C@H]1[C@@H](OP(=O)([O-])OP(=O)([O-])OC[C@H]2O[C@@H](n3ccc(=O)[nH]c3=O)[C@H](O)[C@@H]2O)O[C@H](CO)[C@@H](O)[C@@H]1O
- UDP-alpha-D-glucuronate [UDP-α-D-glucuronate(3−)] (outside): CHEBI:58052; formula C15H19N2O18P2, charge -3; SMILES O=C([O-])[C@H]1O[C@H](OP(=O)([O-])OP(=O)([O-])OC[C@H]2O[C@@H](n3ccc(=O)[nH]c3=O)[C@H](O)[C@@H]2O)[C@H](O)[C@@H](O)[C@@H]1O
Right side:
- UDP-N-acetyl-alpha-D-glucosamine [UDP-N-acetyl-α-D-glucosamine(2−)] (outside): CHEBI:57705; formula C17H25N3O17P2, charge -2; SMILES CC(=O)N[C@H]1[C@@H](OP(=O)([O-])OP(=O)([O-])OC[C@H]2O[C@@H](n3ccc(=O)[nH]c3=O)[C@H](O)[C@@H]2O)O[C@H](CO)[C@@H](O)[C@@H]1O
- UDP-alpha-D-glucuronate [UDP-α-D-glucuronate(3−)] (inside): CHEBI:58052; formula C15H19N2O18P2, charge -3; SMILES O=C([O-])[C@H]1O[C@H](OP(=O)([O-])OP(=O)([O-])OC[C@H]2O[C@@H](n3ccc(=O)[nH]c3=O)[C@H](O)[C@@H]2O)[C@H](O)[C@@H](O)[C@@H]1O
Reaction SMILES (left to right): CC(=O)N[C@H]1[C@@H](OP(=O)([O-])OP(=O)([O-])OC[C@H]2O[C@@H](N3C=CC(=O)NC3=O)[C@H](O)[C@@H]2O)O[C@H](CO)[C@@H](O)[C@@H]1O.O=C1C=CN([C@@H]2O[C@H](COP(=O)([O-])OP(=O)([O-])O[C@H]3O[C@H](C(=O)[O-])[C@@H](O)[C@H](O)[C@H]3O)[C@@H](O)[C@H]2O)C(=O)N1>>CC(=O)N[C@H]1[C@@H](OP(=O)([O-])OP(=O)([O-])OC[C@H]2O[C@@H](N3C=CC(=O)NC3=O)[C@H](O)[C@@H]2O)O[C@H](CO)[C@@H](O)[C@@H]1O.O=C1C=CN([C@@H]2O[C@H](COP(=O)([O-])OP(=O)([O-])O[C@H]3O[C@H](C(=O)[O-])[C@@H](O)[C@H](O)[C@H]3O)[C@@H](O)[C@H]2O)C(=O)N1
Status: approved, transport across a membrane, chemically balanced.
Cross-references: Reactome R-HSA-174368.2

Enzymes curated in Swiss-Prot (6 proteins, 4 organisms):
- Homo sapiens (Human): SLC35B4, Nucleotide sugar transporter SLC35B4 (Q969S0; physiological direction left-to-right; experimental; PMID:16965264, PMID:15911612); SLC35D1, Nucleotide sugar transporter SLC35D1 (Q9NTN3; physiological direction left-to-right; experimental; PMID:16965264, PMID:17599910, PMID:17952091)
- Macaca fascicularis (Crab-eating macaque) (Cynomolgus monkey): SLC35B4, Nucleotide sugar transporter SLC35B4 (Q95KB4; physiological direction left-to-right; by similarity)
- Mus musculus (Mouse): Slc35d1, Nucleotide sugar transporter SLC35D1 (A2AKQ0; physiological direction left-to-right; by similarity); Slc35b4, Nucleotide sugar transporter SLC35B4 (Q8CIA5; physiological direction left-to-right; by similarity)
- Pongo abelii (Sumatran orangutan) (Pongo pygmaeus abelii): SLC35B4, Nucleotide sugar transporter SLC35B4 (Q5R8M3; physiological direction left-to-right; by similarity)

Literature: PMID:9169596, PMID:17599910, PMID:11281548, PMID:16965264
